# Approved (part 1 of 2)
Organism: Homo sapiens
Source: HPA subcellular, reliability

Members (6779):
2, AACS, AADAT, AAMDC, AAR2, AARD, AARSD1, AASS, AATK, ABCA12, ABCA13, ABCA5, ABCA8, ABCA9, ABCB4, ABCB7, ABCC5, ABCC8, ABCC9, ABCF3, ABCG1, ABCG8, ABHD10, ABHD13, ABHD15, ABHD17A, ABHD18, ABHD2, ABHD3, ABHD4, ABHD6, ABHD8, ABI1, ABITRAM, ABL2, ABLIM1, ABR, ABRACL, ABT1, ACAP2, ACAP3, ACAT2, ACBD4, ACBD6, ACBD7, ACCS, ACCSL, ACE, ACHE, ACKR4
ACMSD, ACO2, ACOT1, ACOT12, ACOT13, ACOT2, ACOT9, ACOX1, ACOX2, ACP1, ACP4, ACRBP, ACSBG1, ACSL3, ACSL4, ACTA2, ACTL10, ACTL6B, ACTL8, ACTMAP, ACTN1, ACTN2, ACTN3, ACTN4, ACTR10, ACTR6, ACTRT3, ACVR1B, ACVR2A, ACY1, ACYP1, ACYP2, ADAM17, ADAM19, ADAM22, ADAM28, ADAM30, ADAM33, ADAM9, ADAMTS12, ADAMTS13, ADAMTS14, ADAMTS15, ADAMTS16, ADAMTS17, ADAMTS18, ADAMTS19, ADAMTS2, ADAMTS20, ADAMTS3
ADAMTSL1, ADAMTSL2, ADAMTSL3, ADAMTSL4, ADAMTSL5, ADAT2, ADAT3, ADCK5, ADCY2, ADCY3, ADCY4, ADCY5, ADCY7, ADCY8, ADD2, ADGB, ADGRD1, ADGRE5, ADGRF3, ADGRF4, ADGRG2, ADGRG5, ADGRG7, ADGRL2, ADGRV1, ADH1A, ADH1B, ADH1C, ADHFE1, ADISSP, ADNP, ADNP2, ADPGK, ADPRH, ADPRHL1, ADPRM, ADRA1A, ADRB3, ADSS2, AFF1, AFG2A, AFG2B, AFMID, AFP, AGBL3, AGBL5, AGER, AGFG2, AGPAT4, AGRN
AGRP, AHCYL2, AIDA, AIMP2, AIPL1, AJM1, AJUBA, AK1, AK2, AK8, AKAP11, AKAP3, AKAP5, AKAP7, AKIRIN1, AKNAD1, AKR1C2, AKR1C3, AKR1C4, AKR1D1, AKR1E2, AKT1, AKT3, AKTIP, ALAD, ALB, ALDH3A2, ALDH8A1, ALDH9A1, ALDOA, ALDOC, ALG1, ALG10, ALG10B, ALG12, ALG13, ALG14, ALG2, ALG5, ALG6, ALG8, ALG9, ALKBH5, ALKBH6, ALOXE3, ALPG, ALPI, ALPK2, ALPK3, ALPL
ALPP, ALS2, ALX3, ALYREF, AMBP, AMBRA1, AMD1, AMDHD1, AMDHD2, AMER3, AMH, AMHR2, AMIGO1, AMIGO2, AMMECR1L, AMN1, AMOTL1, AMOTL2, AMPD2, AMPD3, AMY1A, AMY1B, AMY1C, AMY2A, AMY2B, ANAPC1, ANAPC10, ANAPC13, ANAPC15, ANAPC5, ANG, ANGEL1, ANGEL2, ANGPTL2, ANGPTL4, ANGPTL8, ANKAR, ANKDD1A, ANKEF1, ANKFN1, ANKMY1, ANKMY2, ANKRD1, ANKRD13D, ANKRD16, ANKRD20A1, ANKRD22, ANKRD23, ANKRD26, ANKRD29
ANKRD30B, ANKRD30BL, ANKRD31, ANKRD33B, ANKRD34B, ANKRD34C, ANKRD35, ANKRD36, ANKRD36B, ANKRD36C, ANKRD39, ANKRD40, ANKRD42, ANKRD44, ANKRD46, ANKRD49, ANKRD50, ANKRD52, ANKRD54, ANKRD55, ANKRD63, ANKRD65, ANKS1A, ANKS3, ANKS4B, ANKS6, ANKZF1, ANO3, ANO6, ANP32D, ANP32E, ANTKMT, ANXA10, ANXA2, ANXA2R, ANXA4, ANXA5, ANXA6, ANXA8, ANXA8L1, ANXA9, AOAH, AOC3, AOPEP, AP1M1, AP2A1, AP3B1, AP3B2, AP3D1, AP3S1
AP3S2, AP4B1, AP5B1, AP5S1, APBA3, APBB2, APIP, APLP1, APLP2, APMAP, APOA1, APOA4, APOBEC3C, APOC3, APOD, APOE, APOM, APPL2, APRT, AQP5, AQP9, ARAP1, ARAP2, ARC, ARCN1, AREG, ARF1, ARFIP2, ARHGAP10, ARHGAP11A, ARHGAP20, ARHGAP21, ARHGAP23, ARHGAP24, ARHGAP25, ARHGAP26, ARHGAP27, ARHGAP28, ARHGAP29, ARHGAP32, ARHGAP33, ARHGAP35, ARHGAP36, ARHGAP39, ARHGAP40, ARHGAP42, ARHGAP9, ARHGDIG, ARHGEF10, ARHGEF10L
ARHGEF12, ARHGEF17, ARHGEF19, ARHGEF28, ARHGEF3, ARHGEF33, ARHGEF37, ARHGEF38, ARHGEF40, ARHGEF6, ARID5B, ARK2C, ARK2N, ARL11, ARL13A, ARL15, ARL16, ARL17A, ARL2, ARL4A, ARL4D, ARL6IP4, ARL6IP5, ARL6IP6, ARL9, ARLN, ARMC1, ARMC5, ARMC9, ARMCX2, ARMCX3, ARMCX4, ARMCX5, ARMH3, ARMH4, ARMS2, ARMT1, ARPC1A, ARPC5, ARPP19, ARPP21, ARR3, ARRDC2, ARSB, ARSD, ARSF, ARSI, ARSK, ART3, ART4
AS3MT, ASAH2, ASAH2B, ASAP1, ASB1, ASB13, ASB16, ASB18, ASB2, ASB5, ASB7, ASCC1, ASCC2, ASCL1, ASIC3, ASIC4, ASIP, ASL, ASNSD1, ASPDH, ASPM, ASPRV1, ASRGL1, ASTE1, ASTN1, ASTN2, ASXL1, ASZ1, ATAD1, ATAD3C, ATAD5, ATF7, ATG10, ATG12, ATG13, ATG4A, ATG4B, ATG4C, ATG5, ATG7, ATIC, ATOH1, ATOSA, ATOSB, ATOX1, ATP11B, ATP12A, ATP13A1, ATP13A3, ATP13A5
ATP1A1, ATP2A1, ATP2C2, ATP4B, ATP5MGL, ATP5PO, ATP6V0A1, ATP6V0B, ATP6V0C, ATP6V0D2, ATP6V1B1, ATP6V1C1, ATP6V1D, ATP6V1G1, ATP8A1, ATPAF1, ATPSCKMT, ATRN, ATRNL1, ATXN10, ATXN2, ATXN3, ATXN7L1, ATXN7L2, ATXN7L3, ATXN7L3B, AUH, AUP1, AUTS2, AVEN, AVL9, AVPI1, AXDND1, AZGP1, AZIN1, AZIN2, B3GALNT1, B3GALT2, B3GNT2, B3GNT4, B3GNT5, B3GNT7, B3GNT9, B3GNTL1, B4GALT5, BACH1, BAG2, BAG5, BAHCC1, BAMBI
BANK1, BARX1, BATF2, BAZ2B, BBC3, BBLN, BBOF1, BBS2, BBS4, BCAM, BCAP29, BCAR3, BCAS1, BCAS3, BCAS4, BCAT2, BCCIP, BCL11B, BCL2L1, BCL2L12, BCL6B, BCL7A, BCL7B, BCL7C, BCL9, BCLAF3, BCO1, BCORL1, BCR, BDH1, BEGAIN, BEND3, BEND4, BEND5, BEND6, BEND7, BEST2, BEX1, BGN, BHLHA15, BHLHE22, BHMT, BICC1, BICDL1, BICDL2, BICRA, BICRAL, BLCAP, BLID, BLOC1S3
BLOC1S4, BLTP1, BLTP2, BLTP3A, BMERB1, BMF, BMI1, BMP7, BMP8A, BMP8B, BMPR1A, BNIP5, BOLL, BORA, BORCS5, BORCS6, BORCS7, BORCS8, BPGM, BPHL, BPIFB2, BPIFB4, BPNT1, BRD10, BRD3OS, BRF1, BRI3BP, BRICD5, BRK1, BRME1, BRMS1, BROX, BRPF1, BRPF3, BRSK2, BRWD1, BRWD3, BSG, BTBD17, BTBD18, BTBD6, BTBD7, BTBD9, BTF3L4, BTG1, BTG2, BTG4, BTN2A1, BTN2A2, BTN3A3
BTNL9, BTRC, BZW1, BZW2, C10orf62, C10orf67, C11orf21, C11orf24, C11orf42, C11orf54, C11orf68, C11orf71, C11orf96, C12orf60, C12orf71, C14orf93, C15orf40, C15orf61, C16orf46, C16orf74, C16orf78, C16orf87, C16orf95, C16orf96, C17orf100, C17orf107, C17orf58, C17orf75, C18orf21, C18orf32, C18orf63, C19orf18, C19orf25, C19orf44, C19orf53, C19orf67, C19orf73, C19orf81, C19orf84, C1GALT1, C1GALT1C1, C1QBP, C1QL1, C1QL2, C1QL3, C1QL4, C1QTNF1, C1QTNF12, C1QTNF2, C1QTNF3
C1QTNF6, C1QTNF7, C1S, C1orf105, C1orf159, C1orf162, C1orf21, C1orf216, C1orf226, C1orf53, C1orf54, C1orf74, C1orf94, C20orf141, C20orf173, C20orf96, C21orf58, C22orf15, C22orf23, C22orf31, C22orf39, C2CD2, C2CD4C, C2CD6, C2orf68, C2orf72, C2orf74, C2orf76, C2orf80, C2orf81, C3orf18, C3orf38, C3orf49, C3orf62, C3orf70, C4orf17, C4orf33, C4orf36, C4orf54, C5AR1, C5orf22, C5orf46, C5orf58, C5orf63, C6orf132, C6orf141, C6orf47, C6orf52, C6orf62, C7orf33
C7orf57, C8orf34, C8orf48, C8orf58, C8orf76, C8orf82, C8orf88, C9orf152, C9orf153, C9orf40, C9orf43, C9orf85, CA10, CA11, CA13, CA14, CA7, CAAP1, CAB39, CAB39L, CABCOCO1, CABLES2, CACFD1, CACNA1B, CACNA1C, CACNA1D, CACNA1E, CACNA1G, CACNA1H, CACNA1I, CACNA1S, CACNA2D2, CACNA2D4, CACNB3, CACNG4, CACNG6, CADM4, CADPS, CADPS2, CALB1, CALCR, CALHM2, CALHM4, CALHM5, CALML4, CALML5, CAMK1, CAMK1D, CAMK1G, CAMK2B
CAMK2D, CAMK2G, CAMK2N1, CAMK2N2, CAMKK1, CAMKV, CAMTA1, CAND2, CAP1, CAP2, CAPN10, CAPN11, CAPN12, CAPN13, CAPN15, CAPN5, CAPN7, CAPN8, CAPN9, CAPNS1, CAPNS2, CAPS2, CAPSL, CAPZA2, CAPZA3, CAPZB, CARD10, CARD16, CARF, CARS2, CASD1, CASKIN1, CASP10, CASP2, CASP3, CASP4, CASP7, CASP8AP2, CASP9, CASQ1, CATIP, CATSPERB, CATSPERD, CATSPERG, CATSPERZ, CAV2, CAV3, CAVIN3, CBARP, CBFA2T2
CBFB, CBLC, CBLN1, CBLN2, CBLN3, CBLN4, CBR1, CBS, CBY2, CBY3, CC2D2A, CC2D2B, CCBE1, CCDC102A, CCDC107, CCDC112, CCDC117, CCDC121, CCDC122, CCDC126, CCDC127, CCDC136, CCDC138, CCDC141, CCDC144A, CCDC149, CCDC15, CCDC150, CCDC152, CCDC154, CCDC159, CCDC167, CCDC168, CCDC169, CCDC171, CCDC18, CCDC181, CCDC183, CCDC184, CCDC186, CCDC188, CCDC190, CCDC191, CCDC22, CCDC24, CCDC25, CCDC27, CCDC28A, CCDC34, CCDC40
CCDC43, CCDC57, CCDC59, CCDC61, CCDC63, CCDC65, CCDC68, CCDC69, CCDC7, CCDC71, CCDC71L, CCDC74A, CCDC74B, CCDC77, CCDC8, CCDC81, CCDC82, CCDC83, CCDC85C, CCDC87, CCDC89, CCDC9, CCDC91, CCDC92, CCDC9B, CCKAR, CCL15, CCL2, CCM2L, CCN2, CCN4, CCN5, CCNA1, CCNC, CCNG2, CCNI, CCNI2, CCNJ, CCNJL, CCNQ, CCNT2, CCPG1, CCR3, CCR9, CCSER2, CCT3, CCT5, CCT6A, CCT6B, CCT7
CD14, CD163L1, CD164L2, CD180, CD1B, CD1C, CD248, CD27, CD274, CD276, CD300A, CD300LB, CD300LG, CD34, CD37, CD40, CD40LG, CD46, CD48, CD81, CD83, CD93, CD99, CD99L2, CDA, CDADC1, CDC123, CDC14A, CDC20, CDC25A, CDC26, CDC42BPA, CDC42EP5, CDC6, CDCA3, CDCP1, CDH10, CDH24, CDH8, CDH9, CDHR1, CDIN1, CDIPT, CDK11B, CDK15, CDK17, CDK18, CDK2AP2, CDK3, CDK8
CDK9, CDKL2, CDKN1C, CDKN2C, CDPF1, CDR2, CDR2L, CDRT15, CDRT4, CDS2, CDV3, CDX2, CDX4, CEACAM18, CEACAM19, CEBPA, CEBPD, CEBPZOS, CECR2, CEFIP, CELA3A, CELA3B, CELF3, CEMP1, CENATAC, CEND1, CENPV, CEP112, CEP135, CEP162, CEP164, CEP170B, CEP290, CEP295NL, CEP44, CEP68, CEP70, CEP83, CEP85, CEP95, CEP97, CERCAM, CERK, CERKL, CERS1, CERS5, CES2, CES3, CES4A, CFAP100
CFAP119, CFAP126, CFAP144, CFAP20DC, CFAP276, CFAP299, CFAP300, CFAP337, CFAP36, CFAP418, CFAP43, CFAP46, CFAP52, CFAP53, CFAP54, CFAP61, CFAP70, CFAP73, CFAP95, CFAP96, CFAP97, CFAP97D1, CFAP99, CFB, CFDP1, CFH, CFHR1, CFHR3, CFL1, CFL2, CFP, CGREF1, CHAC1, CHAC2, CHCHD5, CHCHD7, CHCT1, CHD1, CHDH, CHI3L1, CHIC1, CHKA, CHKB, CHLSN, CHM, CHMP1B, CHMP2A, CHMP2B, CHMP4C, CHN1
CHN2, CHODL, CHORDC1, CHP1, CHPF2, CHRAC1, CHRDL2, CHRM2, CHRNA3, CHRNA5, CHRNB4, CHST1, CHST10, CHST11, CHST12, CHST13, CHST14, CHST15, CHST3, CHST7, CHURC1, CIAO1, CIAO3, CIART, CIB3, CIDEB, CILK1, CIMAP1A, CIMAP1D, CIMAP3, CIMIP1, CIMIP2A, CIMIP5, CIMIP6, CIP2A, CIROZ, CISH, CIT, CITED4, CKAP5, CKLF, CKS1B, CKS2, CLBA1, CLCA4, CLCF1, CLCN2, CLDN11, CLDN18, CLDN20
CLDN23, CLDN7, CLDND1, CLDND2, CLEC11A, CLEC16A, CLEC3A, CLEC4F, CLHC1, CLIP1, CLIP2, CLIP4, CLK4, CLMN, CLN6, CLPSL2, CLPTM1, CLTCL1, CLTRN, CLUH, CLUL1, CLXN, CMSS1, CMTM1, CMTM3, CMTM4, CMTM5, CMTM6, CMTM7, CMTM8, CMTR2, CNBD2, CNBP, CNFN, CNGA3, CNGB1, CNKSR1, CNKSR2, CNN1, CNN2, CNNM1, CNNM2, CNNM3, CNOT10, CNOT11, CNOT2, CNOT3, CNOT6, CNOT9, CNP
CNPY3, CNPY4, CNRIP1, CNTD1, CNTF, CNTLN, CNTNAP1, COA4, COA7, COBL, COBLL1, COG2, COG4, COG6, COL10A1, COL12A1, COL14A1, COL16A1, COL18A1, COL1A1, COL20A1, COL22A1, COL25A1, COL26A1, COL28A1, COL2A1, COL3A1, COL4A2, COL4A3, COL4A5, COL4A6, COL5A1, COL5A3, COL6A1, COL6A3, COL7A1, COL8A1, COL9A2, COL9A3, COLEC12, COLGALT1, COLGALT2, COLQ, COMMD7, COMP, COMTD1, COPA, COPB2, COPS9, COQ10A
COQ10B, COQ2, COQ3, COQ5, COQ7, COQ9, CORIN, CORO1A, CORO2A, CORO2B, CORO6, COX6B2, CPA2, CPA3, CPA4, CPA5, CPB1, CPD, CPE, CPEB2, CPEB3, CPEB4, CPED1, CPLANE1, CPLANE2, CPNE2, CPNE4, CPNE5, CPNE6, CPNE9, CPSF2, CPT2, CPVL, CPZ, CRACD, CRACDL, CRADD, CRAMP1, CRAT, CRB1, CRCP, CREB3, CREB3L1, CREB3L4, CREB5, CREBL2, CREBZF, CREG1, CRELD1, CRIP1
CRIP2, CRIP3, CRIPT, CRIPTO, CRIPTO3, CRISPLD2, CRK, CRLF2, CRLF3, CROT, CRP, CRPPA, CRTAP, CRYAA, CRYBB2, CRYBB3, CRYBG1, CRYBG2, CRYBG3, CRYGB, CRYGC, CRYGD, CRYL1, CRYZL1, CSAD, CSDC2, CSF2RB, CSGALNACT1, CSGALNACT2, CSMD1, CSMD3, CSNK1A1L, CSNK1E, CSNK1G2, CSNK2A3, CSPG4, CSPG5, CSRNP2, CSRNP3, CST6, CSTA, CSTF2T, CSTPP1, CT45A1, CT45A10, CT45A2, CT45A3, CT45A5, CT45A6, CT45A7
CT45A8, CT45A9, CT55, CTAG2, CTBP2, CTCFL, CTDNEP1, CTDP1, CTDSP2, CTDSPL, CTDSPL2, CTHRC1, CTNNBIP1, CTNND2, CTPS1, CTPS2, CTSE, CTSL, CTSS, CTSV, CTTNBP2, CTTNBP2NL, CTU2, CTXN1, CTXN3, CUEDC1, CUL1, CUL2, CUL4A, CUL5, CUL9, CUTA, CWF19L1, CWF19L2, CXCL16, CXCL5, CXCL8, CXXC4, CXorf38, CXorf58, CXorf66, CYB561A3, CYB5B, CYB5D1, CYB5D2, CYB5R1, CYB5RL, CYC1, CYFIP2, CYP11B1
CYP11B2, CYP17A1, CYP24A1, CYP26B1, CYP27A1, CYP2B6, CYP2D6, CYP2E1, CYP2U1, CYP3A4, CYP3A43, CYP3A5, CYP3A7, CYP4V2, CYP51A1, CYRIA, CYRIB, CYSRT1, CYTL1, CYYR1, CZIB, DAAM1, DACH2, DACT3, DALRD3, DAND5, DAP, DAPK1, DAPL1, DAW1, DBNDD1, DBNDD2, DBX2, DCAF10, DCAF15, DCAF16, DCAF4, DCAF5, DCAKD, DCANP1, DCBLD1, DCBLD2, DCDC2, DCHS1, DCHS2, DCLK1, DCLK3, DCP2, DCST1, DCTD
DCTN4, DCTN5, DCTN6, DCUN1D1, DCUN1D2, DCUN1D5, DCXR, DDA1, DDAH1, DDC, DDIAS, DDIT4L, DDR2, DDT, DDX10, DDX24, DDX25, DDX27, DDX39A, DDX4, DDX49, DDX51, DDX54, DDX59, DDX60L, DECR2, DEDD, DEDD2, DEF8, DEFA5, DEFB119, DEGS2, DENND10, DENND11, DENND1A, DENND1C, DENND2B, DENND2D, DENND3, DENND4A, DENND4B, DENND5A, DENND5B, DENND6B, DENR, DEPDC1B, DEPDC4, DEPDC7, DEPTOR, DESI1
DESI2, DET1, DEXI, DGAT1, DGAT2, DGKA, DGKB, DGKE, DGKG, DGKQ, DHDH, DHFR, DHPS, DHRS1, DHRS11, DHRS12, DHRS13, DHRS3, DHRS4, DHRS7, DHRS7B, DHX29, DHX34, DHX35, DHX37, DHX40, DHX57, DHX58, DIDO1, DIO2, DIP2A, DIP2B, DIP2C, DIPK1A, DIPK1B, DIRAS1, DIRAS3, DIS3L, DISP1, DISP2, DKKL1, DLD, DLG1, DLG2, DLG3, DLGAP1, DLGAP3, DLGAP4, DLK1, DLK2
DLL1, DLL3, DLX2, DLX3, DLX5, DLX6, DMAC2, DMAC2L, DMBT1, DMC1, DMKN, DMRT2, DMRTA1, DMRTA2, DMRTC1, DMWD, DMXL1, DNAAF11, DNAAF19, DNAAF2, DNAAF3, DNAAF6, DNAAF9, DNAH12, DNAH2, DNAH3, DNAH6, DNAI1, DNAI2, DNAI3, DNAI4, DNAI7, DNAJA2, DNAJA4, DNAJB5, DNAJB7, DNAJB9, DNAJC1, DNAJC16, DNAJC17, DNAJC18, DNAJC22, DNAJC24, DNAJC25, DNAJC27, DNAJC28, DNAJC3, DNAJC6, DNAL1, DNAL4
DNASE1L2, DNMBP, DNMT3L, DNPH1, DOC2A, DOCK1, DOCK4, DOHH, DOK4, DOK5, DOK6, DOLPP1, DONSON, DOP1A, DOP1B, DORIP1, DPCD, DPEP1, DPF1, DPH1, DPH2, DPH5, DPH6, DPH7, DPPA2, DPPA4, DPT, DPY19L1, DPY19L2, DPY19L3, DPY19L4, DPYSL3, DPYSL4, DPYSL5, DQX1, DRAP1, DRC1, DRC12, DRC3, DRD1, DRGX, DRICH1, DRP2, DSCAM, DSCC1, DSEL, DST, DSTN, DTD2, DTNA
DTNB, DTWD1, DTWD2, DTX3, DTX4, DTYMK, DUS1L, DUS3L, DUS4L, DUSP1, DUSP14, DUSP15, DUSP19, DUSP21, DUSP22, DUSP6, DUSP8, DUSP9, DUX4, DVL1, DVL2, DVL3, DXO, DYDC1, DYDC2, DYNC1H1, DYNC1I2, DYNC1LI2, DYNC2H1, DYNLL1, DYNLT1, DYNLT2B, DYRK1A, DYSF, DZIP1L, DZIP3, EAF1, EARS2, EBF1, EBF2, EBF3, EBLN2, ECHDC1, ECHDC2, ECM1, ECM2, ECT2L, EDA2R, EDARADD, EDEM3
EDN1, EDN2, EDNRA, EDRF1, EEF1A2, EEF1AKMT1, EEF1AKMT3, EEF1B2, EEF1G, EEF2, EEF2K, EEFSEC, EEIG1, EEIG2, EEPD1, EFCAB11, EFCAB12, EFCAB14, EFCAB2, EFCAB5, EFCAB7, EFCC1, EFHB, EFHD2, EFL1, EFNA2, EFNA5, EFTUD2, EGFL8, EHBP1L1, EIF1AD, EIF1AX, EIF1AY, EIF2A, EIF2AK4, EIF2B1, EIF2B2, EIF2B4, EIF2S2, EIF3A, EIF3CL, EIF3H, EIF3I, EIF3J, EIF3L, EIF3M, EIF4A1, EIF4A2, EIF4B, EIF4E3
EIF4EBP2, EIF4G3, EIF4H, EIF5AL1, EIF5B, ELAPOR2, ELAVL2, ELAVL4, ELF5, ELFN1, ELFN2, ELMO3, ELMOD1, ELMOD2, ELN, ELOA, ELOA2, ELOC, ELOF1, ELOVL3, ELP6, EMC6, EME1, EMILIN3, EML6, EMP1, EMP2, EMP3, EMX2, EN1, ENDOD1, ENGASE, ENO4, ENOPH1, ENOX2, ENPP2, ENPP5, ENPP6, ENSA, ENTPD4, ENTPD7, ENTPD8, ENTREP2, ENY2, EOGT, EOMES, EPB41L4A, EPB41L4B, EPC2, EPG5
EPGN, EPHA5, EPHA6, EPHA7, EPHX3, EPHX4, EPN1, EPS15L1, EPS8, EPS8L3, EQTN, ERAP1, ERAP2, ERC1, ERCC6L2, ERCC8, EREG, ERFL, ERH, ERI1, ERI2, ERI3, ERICH1, ERICH2, ERICH4, ERICH5, ERLN, ERMAP, ERMARD, ERMN, ERN2, ERV3-1, ERVMER34-1, ERVV-1, ERVV-2, ESAM, ESD, ESF1, ESM1, ESPN, ESR1, ESRRG, ESS2, ESYT2, ETNK1, ETNPPL, ETV1, ETV3, ETV3L, ETV6
EURL, EVA1B, EVA1C, EVC, EVC2, EVI2B, EVI5, EVI5L, EVL, EVPLL, EVX1, EXD2, EXD3, EXOC2, EXOC3L1, EXOC3L2, EXOC5, EXOC6B, EXOC7, EXOC8, EXOSC1, EXOSC8, EXTL1, EXTL2, EYA4, F11, F2RL1, F3, F5, FAAH, FABP1, FABP2, FABP4, FABP7, FADS2, FADS3, FAH, FAIM, FAM111A, FAM111B, FAM114A2, FAM117A, FAM117B, FAM120B, FAM120C, FAM124A, FAM124B, FAM131A, FAM131C, FAM133A
FAM135A, FAM135B, FAM136A, FAM13A, FAM13B, FAM13C, FAM149A, FAM149B1, FAM151B, FAM161B, FAM163B, FAM167A, FAM167B, FAM168A, FAM171A1, FAM171B, FAM174A, FAM174B, FAM174C, FAM177A1, FAM177B, FAM178B, FAM180A, FAM181A, FAM181B, FAM185A, FAM186A, FAM186B, FAM187A, FAM193A, FAM199X, FAM204A, FAM210A, FAM210B, FAM216A, FAM219A, FAM219B, FAM220A, FAM221A, FAM222A, FAM227B, FAM228A, FAM228B, FAM229B, FAM234A, FAM234B, FAM240C, FAM241B, FAM3A, FAM3B
FAM43A, FAM43B, FAM47E, FAM53A, FAM53B, FAM72A, FAM72B, FAM72C, FAM72D, FAM76A, FAM76B, FAM78B, FAM81A, FAM83A, FAM83E, FAM83F, FAM83H, FAM89A, FAM8A1, FAM90A1, FAM90A10, FAM90A11, FAM90A12, FAM90A13, FAM90A14, FAM90A15, FAM90A16, FAM90A17, FAM90A18, FAM90A19, FAM90A20, FAM90A22, FAM90A23, FAM90A24, FAM90A26, FAM90A3, FAM90A5, FAM90A7, FAM90A8, FAM90A9, FAM91A1, FAM98A, FAM98C, FAM9A, FAN1, FANCD2OS, FANCL, FAR2, FARP1, FARP2
FARSA, FAT3, FAT4, FAXC, FBLN1, FBLN7, FBN1, FBP1, FBP2, FBRS, FBRSL1, FBXL12, FBXL18, FBXL19, FBXL2, FBXL6, FBXL8, FBXO10, FBXO16, FBXO2, FBXO21, FBXO27, FBXO3, FBXO30, FBXO31, FBXO33, FBXO34, FBXO36, FBXO38, FBXO4, FBXO41, FBXO42, FBXO44, FBXO45, FBXO46, FBXO48, FBXO8, FBXO9, FBXW10, FBXW10B, FBXW11, FBXW12, FBXW2, FBXW4, FBXW5, FBXW9, FCF1, FCGBP, FCGR2C, FCHO2
FCHSD1, FCHSD2, FCMR, FCSK, FDPS, FER1L5, FER1L6, FERMT3, FERRY3, FES, FETUB, FEZ1, FEZ2, FEZF2, FGD3, FGD4, FGD6, FGF11, FGF12, FGF14, FGF23, FGF7, FGFR1, FGFR1OP2, FGFR2, FGG, FGGY, FGR, FHAD1, FHIP1A, FHIP1B, FHIP2A, FHIP2B, FHIT, FHL3, FIBCD1, FICD, FILIP1, FILIP1L, FIZ1, FJX1, FKBP10, FKBP11, FKBP14, FKBP15, FKBP1A, FKBP1B, FKBP1C, FKBP2, FKBP5
FKBP7, FKBP9, FKBPL, FKRP, FLACC1, FLAD1, FLNC, FLRT3, FLT3, FLT4, FLVCR1, FLYWCH2, FMC1, FMNL1, FMNL2, FMO4, FMR1NB, FN3KRP, FNDC1, FNDC11, FNDC3A, FNDC3B, FNDC4, FNDC7, FNDC8, FNTA, FNTB, FOXA3, FOXB1, FOXD4, FOXD4L1, FOXD4L3, FOXD4L4, FOXD4L5, FOXD4L6, FOXF1, FOXJ3, FOXN3, FOXN4, FOXQ1, FOXR1, FOXS1, FPGT, FPR1, FRAT1, FRAT2, FREM2, FRMD1, FRMD3, FRMD4A
FRMD4B, FRMD6, FRMD7, FRMD8, FRYL, FSCB, FSCN1, FSD1L, FSD2, FSIP1, FSIP2, FST, FSTL1, FSTL4, FTCD, FTL, FUBP3, FUT10, FUT11, FUT4, FUT8, FUT9, FUZ, FXYD1, FXYD2, FXYD3, FXYD5, FXYD6, FYB1, FZD10, FZD2, FZD3, FZD8, G2E3, G6PC1, GAA, GAB1, GAB3, GABRA2, GABRA3, GABRG3, GAD1, GADD45B, GADL1, GAGE1, GAGE12B, GAGE12F, GAGE12G, GAGE12H, GAGE12J
GAGE13, GAGE2A, GAGE2E, GAL, GAL3ST4, GALE, GALK1, GALK2, GALNS, GALNT10, GALNT12, GALNT14, GALNT15, GALNT16, GALNT17, GALNT18, GALNT4, GALNT5, GALNT6, GALNT7, GALNT8, GALNT9, GALT, GANC, GAPDHS, GAR1, GAREM1, GAREM2, GARIN1A, GARIN1B, GARIN5A, GARNL3, GARRE1, GART, GAS1, GAS2, GAS2L1, GAS6, GAS7, GASK1B, GATA5, GATD3, GBA2, GBE1, GBP2, GBX2, GCG, GCKR, GCLC, GCLM
GCNT2, GCNT3, GCNT7, GCSAML, GCSH, GDA, GDAP1L1, GDAP2, GDE1, GDF10, GDF11, GDF7, GDF9, GDI2, GDNF, GDPD3, GDPD5, GDPGP1, GEN1, GFI1B, GFM1, GFM2, GFOD1, GFPT1, GFPT2, GFRA1, GFRA2, GFRAL, GFUS, GGN, GGNBP2, GGT5, GGT6, GGT7, GGTA1, GID4, GIGYF1, GIMAP4, GIN1, GINM1, GINS1, GINS2, GINS4, GIPC1, GIPC2, GIPC3, GIT2, GJB2, GJB7, GK5
GKAP1, GLB1L2, GLCCI1, GLCE, GLI3, GLI4, GLIPR1, GLIPR1L2, GLIS2, GLIS3, GLMN, GLOD4, GLRA1, GLRA2, GLRA3, GLT8D1, GLT8D2, GLUD2, GLUL, GLYATL2, GM2A, GMFB, GMFG, GMPPA, GMPR2, GMPS, GNAL, GNAQ, GNAS, GNAT1, GNAT3, GNAZ, GNB1, GNB1L, GNB3, GNB4, GNB5, GNG12, GNG2, GNPAT, GNPDA1, GNPDA2, GNPTG, GOLGA6A, GOLGA6B, GOLGA6C, GOLGA6D, GOLGA8A, GOLGA8B, GP5
GP9, GPAA1, GPALPP1, GPAM, GPANK1, GPAT2, GPATCH1, GPATCH2L, GPATCH8, GPBP1, GPBP1L1, GPC4, GPC5, GPC6, GPER1, GPHA2, GPHN, GPIHBP1, GPN3, GPR107, GPR108, GPR137, GPR137C, GPR143, GPR157, GPR161, GPR162, GPR17, GPR171, GPR173, GPR174, GPR180, GPR27, GPR34, GPR37L1, GPR63, GPR65, GPR83, GPR87, GPR89A, GPR89B, GPRASP2, GPRIN2, GPRIN3, GPT2, GPX4, GPX8, GRAMD2A, GRAMD2B, GRAP
GRAPL, GRB14, GREB1, GREB1L, GRHPR, GRID2IP, GRINA, GRIP2, GRIPAP1, GRK1, GRK2, GRK3, GRK4, GRK6, GRK7, GRM1, GSAP, GSDMB, GSDMC, GSE1, GSK3A, GSKIP, GSPT1, GSTA5, GSTM4, GSTO2, GSTT2, GSTZ1, GSX1, GTDC1, GTF2H2C, GTF3C1, GTPBP1, GTPBP2, GTPBP6, GTSE1, GTSF1, GUCA1B, GUCA1C, GUCD1, GUCY1B1, GUF1, GUK1, GULP1, GVQW3, GXYLT1, GXYLT2, GYG1, GYG2, GYPA
GYS1, GZMB, GZMK, H1-7, H2AJ, H2BC11, H2BC12, H2BC12L, H2BC13, H2BC14, H2BC15, H2BC17, H2BC18, H2BC21, H2BC26, H2BC3, H2BC5, H2BC7, H2BC9, H3-7, HAL, HAND1, HAND2, HAO2, HAPLN1, HAPLN3, HAPSTR1, HARS2, HAS3, HAUS2, HAUS3, HAUS6, HAUS7, HBEGF, HBQ1, HBS1L, HBZ, HCAR3, HCFC1R1, HDAC7, HDAC9, HDC, HDDC2, HDDC3, HDGFL1, HDHD2, HDX, HEATR4, HEATR6, HEBP1
HECA, HECTD2, HECTD4, HECW1, HEG1, HELLS, HELQ, HELZ, HEMK2, HENMT1, HEPACAM, HEPN1, HERC3, HERC6, HERPUD2, HES3, HES4, HES5, HES6, HES7, HESX1, HEXD, HEY1, HEY2, HEYL, HGD, HHAT, HHEX, HIKESHI, HINT3, HIVEP3, HJURP, HLA-DPB1, HLCS, HLX, HMBS, HMCES, HMCN1, HMCN2, HMG20A, HMGB1P1, HMGCS2, HMGN4, HMGXB3, HMGXB4, HMOX2, HMX3, HNMT, HNRNPA1L2, HNRNPCL1
HNRNPCL2, HNRNPCL3, HNRNPCL4, HNRNPLL, HOMER1, HOPX, HORMAD1, HOXA2, HOXC8, HOXD10, HOXD13, HP, HPCAL4, HPF1, HPGDS, HPR, HPS3, HPS4, HRCT1, HROB, HS1BP3, HS2ST1, HS3ST1, HS3ST3A1, HS3ST3B1, HS6ST1, HS6ST2, HS6ST3, HSBP1L1, HSD17B13, HSD17B2, HSD17B3, HSD17B6, HSD3B1, HSD3B2, HSF5, HSH2D, HSPA12A, HSPA12B, HSPA1A, HSPA1L, HSPA2, HSPA4, HSPA4L, HSPA6, HSPB2, HSPB7, HSPBAP1, HSPBP1, HTR1B
HTR7, HTRA3, HUNK, HUS1B, HYDIN, HYI, HYKK, HYLS1, IAH1, IAPP, IARS1, IBSP, ICA1L, ICAM1, ICAM2, ICAM3, ICOS, ICOSLG, ID2, IDH1, IDH3G, IDNK, IDO1, IDO2, IER5, IER5L, IFFO2, IFI27L2, IFI44, IFI44L, IFIT2, IFITM1, IFITM2, IFNGR2, IFNLR1, IFRD1, IFRD2, IFT20, IFT22, IFT25, IFT46, IFT52, IFT57, IFT70A, IFT70B, IFT81, IFTAP, IGBP1, IGBP1C, IGDCC4
IGF1R, IGF2, IGFBP1, IGFBP2, IGFBP5, IGFBP7, IGFL2, IGFL4, IGFLR1, IGFN1, IGIP, IGKC, IGKV3-11, IGKV3-15, IGKV3-20, IGKV3-7, IGKV3D-11, IGKV3D-15, IGKV3D-20, IGKV3D-7, IGLL1, IGSF1, IGSF10, IGSF11, IGSF22, IGSF23, IGSF3, IGSF5, IGSF9B, IHO1, IKZF2, IL10RB, IL11RA, IL12RB1, IL12RB2, IL13RA2, IL16, IL17RA, IL17RB, IL18, IL18BP, IL18R1, IL1R1, IL1RAP, IL1RAPL2, IL1RN, IL20, IL20RA, IL20RB, IL21R
IL23A, IL26, IL27RA, IL31RA, IL6, ILDR2, ILVBL, IMMP2L, IMPA2, IMPACT, INA, INCA1, INF2, ING1, INHA, INHBB, INHBC, INKA1, INMT, INPP1, INPP4B, INPP5A, INPP5J, INSL4, INSM2, INSR, INSYN1, INTS1, INTS10, INTS12, INTS14, INTS15, INTS3, INTS6L, INTS8, INTU, INVS, IP6K3, IPCEF1, IPO4, IPO8, IPPK, IQCA1, IQCC, IQCD, IQCE, IQCF3, IQCG, IQCH, IQCJ-SCHIP1
IQCK, IQCN, IQGAP2, IQGAP3, IQSEC2, IQUB, IRAG1, IRAG2, IRAK1BP1, IRAK2, IRAK3, IREB2, IRF1, IRGQ, IRS1, IRX1, IRX2, IRX3, IRX5, IRX6, ISG20L2, ISL1, ISL2, ISLR, ISM2, ISOC1, ISOC2, ISYNA1, ITFG1, ITGA1, ITGA2B, ITGA4, ITGA7, ITGA8, ITGA9, ITGAV, ITGB1BP2, ITGB5, ITGB6, ITGB7, ITGB8, ITIH1, ITIH2, ITIH4, ITIH5, ITLN1, ITM2A, ITPK1, ITPKA, ITPKB
ITPR2, ITPRIPL2, ITSN2, IZUMO2, IZUMO3, IZUMO4, JADE3, JAG1, JAGN1, JAK3, JCAD, JDP2, JHY, JKAMP, JMJD7, JOSD1, JPH3, JPH4, JRK, JRKL, JSRP1, JTB, KALRN, KANK2, KANK3, KANSL1L, KAT6B, KATNIP, KBTBD11, KBTBD2, KBTBD4, KCNA6, KCNA7, KCNAB1, KCNAB3, KCNB2, KCNC1, KCNC4, KCNE4, KCNF1, KCNG1, KCNG3, KCNH1, KCNH5, KCNIP1, KCNIP2, KCNIP3, KCNIP4, KCNJ13, KCNJ15
KCNJ3, KCNK1, KCNK13, KCNK17, KCNK5, KCNK6, KCNK7, KCNK9, KCNMB3, KCNMB4, KCNN1, KCNN3, KCNN4, KCNQ2, KCNS1, KCNT2, KCNU1, KCT2, KCTD1, KCTD11, KCTD14, KCTD15, KCTD16, KCTD18, KCTD20, KCTD21, KCTD3, KCTD4, KCTD6, KCTD8, KCTD9, KDF1, KDM4C, KDM4D, KDM5D, KDM6A, KDM6B, KDM7A, KDM8, KDR, KEL, KHDC1, KHDC1L, KHK, KHNYN, KIAA0040, KIAA0232, KIAA0319, KIAA0408, KIAA0513
KIAA0930, KIAA1191, KIAA1210, KIAA1217, KIAA1328, KIAA1549, KIAA1549L, KIAA1586, KIAA1614, KIAA1755, KIAA1958, KIAA2013, KICS2, KIF12, KIF13A, KIF17, KIF19, KIF1C, KIF20A, KIF21A, KIF21B, KIF26A, KIF26B, KIF2C, KIF3A, KIF3B, KIF4A, KIF4B, KIF5A, KIF6, KIF9, KIFAP3, KIFC1, KIFC2, KISS1, KITLG, KLB, KLC1, KLC3, KLF12, KLF2, KLHDC10, KLHDC4, KLHDC7A, KLHDC7B, KLHDC8A, KLHDC9, KLHL10, KLHL11, KLHL13
KLHL15, KLHL18, KLHL23, KLHL25, KLHL28, KLHL29, KLHL30, KLHL32, KLHL35, KLHL36, KLHL38, KLHL5, KLHL6, KLHL9, KLK8, KLRC1, KLRC2, KLRF1, KMT2B, KMT2D, KMT5B, KNDC1, KPLCE, KPNA6, KPTN, KRAS, KRBA1, KRBA2, KRBOX1, KRBOX4, KRBOX5, KRCC1, KRT16, KRT2, KRT222, KRT23, KRT24, KRT25, KRT31, KRT33A, KRT33B, KRT34, KRT35, KRT39, KRT5, KRT6B, KRT6C, KRT74, KRT75, KRT77
KRT86, KRTAP25-1, KRTCAP3, KTI12, KXD1, KY, KYAT3, L1CAM, L3MBTL2, L3MBTL4, LACTBL1, LAMA3, LAMA4, LAMB2, LAMB3, LAMC2, LAMTOR2, LANCL1, LANCL3, LAP3, LAPTM4A, LAPTM4B, LAPTM5, LARP1B, LARP6, LARS1, LARS2, LAS2, LATS2, LAYN, LBH, LBHD1, LBX1, LBX2, LCA5L, LCAT, LCK, LCMT1, LCMT2, LCORL, LCTL, LDAF1, LDB1, LDHAL6B, LDHD, LDLR, LDLRAD1, LDLRAD3, LDLRAP1, LEF1
LEG1, LEKR1, LEMD1, LENG1, LENG8, LENG9, LEP, LEPR, LEPROT, LETM2, LEUTX, LFNG, LGALS12, LGALS2, LGALS8, LGALS9C, LGALSL, LGI4, LGMN, LGR4, LGR5, LGR6, LGSN, LHFPL2, LHFPL3, LHFPL4, LHFPL5, LHX2, LHX4, LHX5, LHX6, LHX8, LHX9, LIAS, LIAT1, LILRA6, LILRB3, LIMA1, LIMS1, LIMS3, LIN52, LINGO2, LINGO3, LINS1, LIPJ, LIPM, LIX1, LIX1L, LKAAEAR1, LMBR1
LMBRD2, LMF2, LMNTD1, LMNTD2, LMO2, LMOD1, LMTK2, LMX1A, LMX1B, LNP1, LNX2, LONRF1, LONRF2, LONRF3, LOX, LOXHD1, LOXL1, LOXL4, LPIN1, LPIN2, LPL, LRAT, LRATD1, LRATD2, LRCH1, LRCH2, LRCH4, LRG1, LRIG1, LRIG2, LRIG3, LRIT1, LRIT3, LRP10, LRP11, LRP12, LRP1B, LRP3, LRR1, LRRC10B, LRRC14, LRRC14B, LRRC15, LRRC17, LRRC18, LRRC2, LRRC20, LRRC23, LRRC24, LRRC25
LRRC27, LRRC28, LRRC31, LRRC34, LRRC36, LRRC37A, LRRC37A2, LRRC37A3, LRRC37B, LRRC4, LRRC40, LRRC41, LRRC43, LRRC46, LRRC47, LRRC4C, LRRC57, LRRC58, LRRC61, LRRC63, LRRC69, LRRC73, LRRC75A, LRRC75B, LRRC9, LRRFIP2, LRRIQ3, LRRIQ4, LRRK2, LRRN1, LRRN2, LRRN3, LRRN4CL, LRRTM1, LRSAM1, LRTM2, LSM1, LSM12, LSM14B, LSM3, LSM4, LSM6, LSM7, LSM8, LSMEM2, LTB, LTC4S, LTK, LTO1, LUC7L
LUC7L2, LURAP1L, LUZP2, LXN, LY75, LY9, LY96, LYL1, LYPD1, LYPD3, LYPD5, LYPD6, LYPLA1, LYPLA2, LYRM2, LYSET, LYSMD2, LYSMD3, LYSMD4, LYZ, LYZL4, LZIC, LZTR1, LZTS1, LZTS2, LZTS3, M1AP, MAB21L1, MAB21L3, MAB21L4, MACC1, MACIR, MACO1, MAD2L1, MAF, MAFB, MAFF, MAG, MAGEA4, MAGEA9B, MAGEB16, MAGEB2, MAGEC1, MAGED1, MAGEE1, MAGEF1, MAGIX, MAK, MAK16, MAL
MALT1, MAMDC2, MAMDC4, MAMSTR, MAN2A2, MAN2B1, MANBAL, MANEAL, MANSC1, MAP1A, MAP1LC3A, MAP1LC3B2, MAP2K3, MAP2K4, MAP2K5, MAP3K1, MAP3K10, MAP3K12, MAP3K13, MAP3K15, MAP3K21, MAP3K3, MAP3K4, MAP3K6, MAP3K7CL, MAP3K9, MAP4, MAP4K1, MAP4K2, MAP4K3, MAP6D1, MAP7D2, MAP9, MAPDA, MAPK11, MAPK12, MAPK13, MAPK15, MAPK1IP1L, MAPK3, MAPK4, MAPK8IP3, MAPK9, MAPKAP1, MARCHF10, MARCHF7, MARCKS, MARCO, MARF1, MARVELD3
MAST2, MAST3, MAST4, MAT1A, MAT2A, MAT2B, MATCAP1, MATCAP2, MATK, MATN3, MATR3, MB21D2, MBD1, MBLAC2, MBOAT2, MBOAT7, MBP, MBTD1, MBTPS2, MCEE, MCF2L2, MCM3, MCM7, MCM9, MCMDC2, MCRIP1, MCTP1, MCTS2, MDFI, MDK, MDM1, MDN1, MDP1, MEA1, MEAF6, MECP2, MED11, MED12, MED12L, MED13L, MED16, MED17, MED18, MED21, MED22, MED23, MED26, MED30, MED31, MED8
MED9, MEF2B, MEGF6, MEGF9, MEIOSIN, MEIS2, MEIS3, MEMO1, MEOX1, MEPCE, MEST, MET, METAP1, METRN, METTL18, METTL21A, METTL23, METTL25B, METTL26, METTL27, METTL4, METTL6, METTL8, METTL9, MEX3B, MEX3C, MFAP3, MFAP4, MFGE8, MFHAS1, MFNG, MFSD1, MFSD10, MFSD13A, MFSD14A, MFSD14B, MFSD2A, MFSD3, MFSD6, MGA, MGAM2, MGAT4A, MGAT4B, MGAT4C, MGAT5B, MGLL, MGST1, MGST3, MIB1, MICAL1
MICB, MICU2, MIDN, MIER2, MIGA2, MIIP, MINAR1, MIS18A, MIS18BP1, MIX23, MIXL1, MKLN1, MKRN1, MKRN2, MKRN2OS, MKRN3, MKS1, MKX, MLF1, MLF2, MLH3, MLIP, MLLT6, MLNR, MLST8, MMAB, MMD, MME, MMP1, MMP10, MMP11, MMP14, MMP15, MMP16, MMP19, MMP2, MMP24, MMP7, MMP8, MMP9, MMRN1, MMRN2, MMTAG2, MMUT, MN1, MNS1, MNX1, MOAP1, MOB1A, MOGAT1
MOK, MON1A, MON1B, MON2, MORN1, MORN2, MORN3, MOSPD1, MOSPD3, MOV10, MOXD1, MPDZ, MPI, MPIG6B, MPND, MPP3, MPPE1, MPPED2, MPST, MPZL2, MPZL3, MRAS, MREG, MRGPRF, MRNIP, MROH1, MROH2B, MROH6, MROH8, MRPL1, MRPL21, MRPL22, MRPL23, MRPL43, MRPL44, MRPL54, MRPS10, MRPS7, MRRF, MRTO4, MS4A12, MS4A14, MS4A15, MS4A3, MS4A6A, MS4A6E, MSANTD1, MSANTD3, MSANTD4, MSGN1